MetaCyc pathway: homocarnosine biosynthesis

1 reaction in ModelSEED biochemistry, ordered through shared intermediates.

1. rxn21501 | RXN-11222.c | ATP + L-Histidine + GABA <=> ADP + Phosphate + H+ + Homocarnosine | EC 6.3.2.11

Classes: Metabolic Regulator Biosynthesis